Beta-Thalassemia and Polycythemia vera: targeting chronic stress erythropoiesis
PMC4083841

Automatic matches of the figure's words to Homo sapiens gene names (unchecked): EPOR, JAK2, EPO
